Organism: Homo sapiens

Regulation collected from pathway and interaction resources:
1. ABI1+BRK1+CYFIP1+NCKAP1+WASF1 complex activates [this complex] [SIGNOR; PMID 20332100]
2. ABI1+BRK1+CYFIP1+NCKAP1+WASF2 complex activates [this complex] [SIGNOR; PMID 27871158]
3. CTTN (Src substrate cortactin) activates [this complex] [SIGNOR; PMID 11231575]
4. DNM1L (Dynamin-1-like protein) activates [this complex] [SIGNOR; PMID 31063459]
5. JMY (Junction-mediating and -regulatory protein) activates [this complex] [SIGNOR; PMID 20498093]
6. NHS (Actin remodeling regulator NHS) activates [this complex] [SIGNOR; PMID 20332100]
7. WAS (Actin nucleation-promoting factor WAS) activates [this complex] [SIGNOR; PMID 20498093]
8. WASHC1+WASHC2C+WASHC3+WASHC4+WASHC5 complex activates [this complex] [SIGNOR; PMID 20498093]
9. WASL (Actin nucleation-promoting factor WASL) activates [this complex] [SIGNOR; PMID 20498093]
10. WHAMM (WASP homolog-associated protein with actin, membranes and microtubules) activates [this complex] [SIGNOR; PMID 20498093]

Intercellular roles and location: intracellular

Target: ACTR2+ACTR3+ARPC1A+ARPC2+ARPC3+ARPC4+ARPC5
Identifier: complex of O15144_O15145_O15511_P59998_P61158_P61160_Q92747